Aclarubicin
Homo sapiens, Comparative Toxicogenomics Database, MeSH D015250

Aclarubicin results in increased expression of mRNA:
- GATA1, HMBS, NFE2 (PMID 10656287)
- GSTP1 (PMID 14623254)

Aclarubicin results in increased activity of protein:
- CASP3, CASP8 (PMID 20399885)
- GATA1 (PMID 14623254)

Aclarubicin results in increased degradation of protein:
- DFFA (PMID 12370496)

Aclarubicin results in increased expression of protein:
- GSTP1 (PMID 14623254)

Aclarubicin affects the activity of protein:
- PARP1 (PMID 20399885)

Aclarubicin results in decreased activity of protein:
- SOD1 (PMID 10656287)

Interactions in context:
- Acetylcysteine inhibits the reaction [Aclarubicin results in increased expression of GATA1 mRNA] (PMID 10656287)
- Aclarubicin promotes the reaction [GATA1 protein binds to GSTP1 promoter] (PMID 14623254)
- pyrrolidine dithiocarbamic acid inhibits the reaction [Aclarubicin results in increased expression of GATA1 mRNA] (PMID 10656287)
- Quercetin inhibits the reaction [Aclarubicin results in increased expression of GATA1 mRNA] (PMID 10656287)
- Acetylcysteine inhibits the reaction [Aclarubicin results in increased expression of HMBS mRNA] (PMID 10656287)
- pyrrolidine dithiocarbamic acid inhibits the reaction [Aclarubicin results in increased expression of HMBS mRNA] (PMID 10656287)
- Quercetin inhibits the reaction [Aclarubicin results in increased expression of HMBS mRNA] (PMID 10656287)
- Acetylcysteine inhibits the reaction [Aclarubicin results in increased expression of NFE2 mRNA] (PMID 10656287)
- pyrrolidine dithiocarbamic acid inhibits the reaction [Aclarubicin results in increased expression of NFE2 mRNA] (PMID 10656287)
- Quercetin inhibits the reaction [Aclarubicin results in increased expression of NFE2 mRNA] (PMID 10656287)
- Aclarubicin inhibits the reaction [SLC22A2 protein results in increased uptake of 4-(4-dimethylaminostyryl)-1-methylpyridinium] (PMID 21599003)
- XIAP protein results in increased susceptibility to Aclarubicin (PMID 10815900)

Effects on cell and tissue processes:
- Aclarubicin results in increased apoptotic DNA fragmentation, in Hep G2 Cells (PMID 20399885)
- Aclarubicin results in increased apoptotic DNA fragmentation, in Lung, Cell Line, Tumor (PMID 20399885)
- Aclarubicin results in increased apoptotic DNA fragmentation, in Breast, Cell Line, Tumor (PMID 20399885)
- Aclarubicin results in increased apoptotic DNA fragmentation, in HL-60 Cells (PMID 12370496)
- Aclarubicin results in increased apoptotic DNA fragmentation, in Jurkat Cells (PMID 12370496)
- Aclarubicin results in increased apoptotic process, in Hep G2 Cells (PMID 20399885)
- Aclarubicin results in increased apoptotic process, in Lung, Cell Line, Tumor (PMID 20399885)
- Aclarubicin results in increased apoptotic process, in Breast, Cell Line, Tumor (PMID 20399885)
- Aclarubicin affects cell death, in Lung, Cell Line, Tumor (PMID 2159380)
- Aclarubicin inhibits the reaction [Etoposide results in increased cell death], in Lung, Cell Line, Tumor (PMID 2159380)
- Aclarubicin results in increased cell death, in HL-60 Cells (PMID 12370496)
- Aclarubicin results in increased cell death, in Jurkat Cells (PMID 12370496)
- Aclarubicin inhibits the reaction [Etoposide results in decreased cell population proliferation], in Lung, Cell Line, Tumor (PMID 10089064)
- Aclarubicin inhibits the reaction [Amsacrine results in increased DNA catabolic process], in Blood Cells, Cell Line (PMID 2159380)
- Aclarubicin inhibits the reaction [Etoposide results in increased DNA catabolic process], in Blood Cells, Cell Line (PMID 2159380)
- Aclarubicin inhibits the reaction [Amsacrine results in increased nucleic acid phosphodiester bond hydrolysis], in HT29 Cells (PMID 11062742)
- Aclarubicin inhibits the reaction [Amsacrine results in increased nucleic acid phosphodiester bond hydrolysis], in HL-60 Cells (PMID 11062742)
- Aclarubicin inhibits the reaction [Camptothecin results in increased nucleic acid phosphodiester bond hydrolysis], in HL-60 Cells (PMID 11062742)
- Aclarubicin inhibits the reaction [Doxorubicin results in increased nucleic acid phosphodiester bond hydrolysis], in HT29 Cells (PMID 11062742)
- Aclarubicin inhibits the reaction [Doxorubicin results in increased nucleic acid phosphodiester bond hydrolysis], in HL-60 Cells (PMID 11062742)
- Aclarubicin inhibits the reaction [Etoposide results in increased nucleic acid phosphodiester bond hydrolysis], in HT29 Cells (PMID 11062742)
- Aclarubicin inhibits the reaction [Etoposide results in increased nucleic acid phosphodiester bond hydrolysis], in HL-60 Cells (PMID 11062742)
- Aclarubicin inhibits the reaction [Paclitaxel results in increased nucleic acid phosphodiester bond hydrolysis], in HT29 Cells (PMID 11062742)
- Aclarubicin inhibits the reaction [Paclitaxel results in increased nucleic acid phosphodiester bond hydrolysis], in HL-60 Cells (PMID 11062742)
- Aclarubicin inhibits the reaction [Teniposide results in increased nucleic acid phosphodiester bond hydrolysis], in HT29 Cells (PMID 11062742)
- Aclarubicin inhibits the reaction [Teniposide results in increased nucleic acid phosphodiester bond hydrolysis], in HL-60 Cells (PMID 11062742)
